A microbial biotransformation rule
Aerobic Likelihood: Likely
EAWAG-BBD Reaction(s):
- 5-Hydroxy-2-furoyl-CoA (CC(C)(COP(O)(=O)OP(O)(=O)OC[C@H]1O[C@H]([C@H](O)[C@@H]1OP(O)(O)=O)n1cnc2c(N)ncnc12)[C@@H](O)C(=O)NCCC(=O)NCCSC(=O)c1ccc(O)o1) + H2O => 2-Oxoglutaryl-CoA (CC(C)(COP(O)(=O)OP(O)(=O)OCC1OC(C(O)C1OP(O)(O)=O)n1cnc2c(N)ncnc12)C(O)C(=O)NCCC(=O)NCCSC(=O)C(=O)CCC([O-])=O); catalysed by 5-oxo-dihydro-2-furoyl-CoA hydrolase (EC 3.1.1.-); via [2-Oxoglutaryl-CoA (enol)]; reference: Koenig K, Andreesen JR. J Bacteriol (1990) 172(10): 5999-6009.
Similarities:
bt0024: Ester --> Alcohol + Carboxylate
Enzymes whose known reactions match this rule in silico (enviLink):  (EC 3.1.1.-).

Rule bt0376: 1-Hydroxyfuran derivative -> 4-Oxopentanoate derivative.